Disease: Beaulieu-Boycott-Innes syndrome
KEGG disease H02253
Category: Congenital malformation

Beaulieu-Boycott-Innes syndrome (BBIS) is a rare autosomal recessive neurodevelopmental disorder with intellectual disability associated with mutations in THOC6. The clinical presentation includes moderate to severe intellectual disability, mild microcephaly, and non-life threatening congenital malformations including cardiac septal defects, structural renal anomalies, cryptorchidism in males, submucous cleft palate, and corpus callosum dysgenesis. THOC6 is a part of the THO complex, which is involved in coordinating mRNA processing with export.

[Genes]
* THOC6 (THO complex subunit 6)

[Pathways]
* Nucleocytoplasmic transport (hsa03013)

[Networks]
* Spliceosome (nt06547)

[Classification]
* Human diseases in ICD-11 classification > 20 Developmental anomalies > Multiple developmental anomalies or syndromes > LD2F  Syndromes with multiple structural anomalies, without predominant body system involvement
* Pathway-based classification of diseases > Replication, repair and transcription > nt06547  Spliceosome

[Cross-references]
* ICD-11: LD2F.1Y
* OMIM: 613680

[References]
* Amos JS et al. Autosomal recessive mutations in THOC6 cause intellectual disability: syndrome delineation requiring forward and reverse phenotyping. Clin Genet 91:92-99 (2017) doi:10.1111/cge.12793
* Beaulieu CL et al. Intellectual disability associated with a homozygous missense mutation in THOC6. Orphanet J Rare Dis 8:62 (2013) doi:10.1186/1750-1172-8-62
